N-acetyl-D-glucosamine (Homo sapiens): relations recorded in HumanCyc
These relations were computed from reaction records, so a cited paper may support only one of the underlying steps.

N-acetyl-D-glucosamine is produced from N,N',N''-triacetylchitotriose; N,N'-diacetylchitobiose; N-acetyl-alpha-D-glucosaminide; O-(N-acetyl-beta-D-glucosaminyl)-L-serine residue; O-(N-acetyl-beta-D-glucosaminyl)-L-threonine residue.
N-acetyl-D-glucosamine is used to produce UDP(3-); beta-D-Galp-(1->4)-D-GlcpNAc.
N-acetyl-D-glucosamine reacts with UDP-alpha-D-galactose(2-).